MNXR163468: reaction in the MetaNetX namespace

Reaction: lycorine (MNXM19118) = caranine (MNXM45477)
Not balanced or not checked.

The same reaction in each source database:
- KEGG R11753: Caranine <=> Lycorine
